Complex: HTR2C-MTNR1B complex
Species: Homo sapiens
Database: CORUM
Description: The formation of MT2 (MT1b) and 5-HT2C receptor heteromers was demonstrated both in transfected cells and in human cortex and hippocampus. MT2/5-HT2C heteromers amplified the 5-HT-mediated Gq/phospholipase C response and triggered melatonin-induced unidirectional transactivation of the 5-HT2C protomer of MT2/5-HT2C heteromers (PMID: 25770211).
Functions: G protein-coupled receptor signaling pathway; serotonin receptor signaling pathway; melatonin receptor activity; G protein-coupled serotonin receptor signaling pathway
Drugs: The present study reveals a cross-talk mediated via physical association of melatonin MT2 and 5-HT2C receptors into functional heteromers. This is of particular interest in light of the "synergistic" melatonin agonist/5-HT2C antagonist profile of the novel antidepressant agomelatine. The clinically active antidepressant agomelatine shows functional properties on MT2/5-HT2C heteromers that are biased toward the Gi/cAMP pathway and thus distinct from those of melatonin- and 5-HT2C-specific antagonists. Previous studies established that agomelatine behaves as an agonist at Gi-coupled MT1 and MT2 receptors and as a neutral antagonist at G q/11-coupled 5-HT2C receptors. This study indicates that agomelatine preserves these properties in MT2/5-HT2C heteromers and behaves as a competitive antagonist on the 5-HT binding site and as an agonist on the melatonin binding site. However, not all effects of melatonin are mimicked by agomelatine because it is unable to transactivate 5-HT 2C receptors (PMID: 25770211).
Cell line: HEK293 cells
Purification: bioluminescence resonance energy transfer; coimmunoprecipitation
Reference: PMID 25770211

Subunits (2):
- HTR2C (5-hydroxytryptamine receptor 2C): 5-hydroxytryptamine receptor 2C
- MTNR1B (melatonin receptor 1B): Melatonin receptor type 1B
